Reaction: Pail345p hs 16 0 20 4 + ADP = Pail34p hs 16 0 20 4 + ATP
Not balanced or not checked.
Compounds:
- Pail345p hs 16 0 20 4 (MNXM147548; biggM:pail345p_hs_16_0_20_4)
- ADP (MNXM40333; chebi:456216), C10H12N5O10P2, charge -3, SMILES NC1=NC=NC2=C1N=CN2[C@@H]1O[C@H](COP(=O)([O-])OP(=O)([O-])[O-])[C@@H](O)[C@H]1O
- Pail34p hs 16 0 20 4 (MNXM148397; biggM:pail34p_hs_16_0_20_4)
- ATP (MNXM3; chebi:30616), C10H12N5O13P3, charge -4, SMILES NC1=NC=NC2=C1N=CN2[C@@H]1O[C@H](COP(=O)([O-])OP(=O)([O-])OP(=O)([O-])[O-])[C@@H](O)[C@H]1O

The same reaction in each source database:
- BiGG: ADP C10H12N5O10P2 + H+ + Pail345p hs 16 0 20 4[c] = ATP C10H12N5O13P3 + Pail34p hs 16 0 20 4[c]

Names: PI34P5K 16 0 20 4

Source identifiers: BiGG PI34P5K_16_0_20_4
MetaNetX MNXR102689
